MNXR116736: sortase A

Reaction: glycyl group + a protein with LPXT carboxyl end attached to a pentaglycine cross-bridge of peptidoglycan = a pentaglycine cross-bridge of peptidoglycan + a protein with LPXTG motif + H2O
Not balanced or not checked.
Compounds:
- glycyl group (MNXM105413; chebi:46740), C2H4NO*, charge 0, SMILES [*]C(=O)CN
- a protein with LPXT carboxyl end attached to a pentaglycine cross-bridge of peptidoglycan (MNXM16870; metacycM:CPD-12107)
- a pentaglycine cross-bridge of peptidoglycan (MNXM11169; metacycM:CPD-12106)
- a protein with LPXTG motif (MNXM21344; metacycM:Protein-with-LPXTG-motif)
- H2O (WATER; mnx:WATER), H2O, charge 0, SMILES [H]O[H]
EC numbers: 3.4.22.70 (sortase A)

The same reaction in each source database:
- MetaCyc RXN-11146: H2O + a protein with LPXTG motif + a pentaglycine cross-bridge of peptidoglycan => a protein with LPXT carboxyl end attached to a pentaglycine cross-bridge of peptidoglycan + a peptide with an N-terminal glycine
